Quercetin (part 7 of 13)
Homo sapiens, Comparative Toxicogenomics Database, MeSH D011794

- Quercetin analog inhibits the reaction [24-hydroxycholesterol results in increased expression of MMP9 mRNA] (PMID 24802026)
- Quercetin analog inhibits the reaction [27-hydroxycholesterol results in increased expression of MMP9 mRNA] (PMID 24802026)
- Quercetin analog inhibits the reaction [cholest-5-en-3 beta,7 alpha-diol results in increased expression of MMP9 mRNA] (PMID 24802026)
- Quercetin inhibits the reaction [nickel chloride results in increased expression of and results in increased activity of MMP9 protein] (PMID 30016632)
- Quercetin inhibits the reaction [Tetradecanoylphorbol Acetate results in increased activity of MMP9 protein] (PMID 19804834)
- Quercetin inhibits the reaction [Tetradecanoylphorbol Acetate results in increased expression of and results in increased activity of MMP9 protein] (PMID 18628248)
- Quercetin inhibits the reaction [Tetradecanoylphorbol Acetate results in increased expression of MMP9 mRNA] (PMID 18628248, 22595400)
- Quercetin inhibits the reaction [Tetradecanoylphorbol Acetate results in increased secretion of MMP9 protein] (PMID 22595400)
- Quercetin inhibits the reaction [TNF protein results in increased activity of MMP9 protein] (PMID 12589822)
- Quercetin inhibits the reaction [TNF protein results in increased expression of MMP9 mRNA] (PMID 12589822)
- Quercetin promotes the reaction [prolinedithiocarbamate results in decreased expression of MMP9 protein] (PMID 27279714)
- Quercetin promotes the reaction [TLR4 protein affects the expression of MMP9 protein] (PMID 27279714)
- Quercetin results in decreased expression of and results in decreased activity of MMP9 protein (PMID 23645742)
- Quercetin results in decreased expression of and results in decreased secretion of MMP9 protein (PMID 22871832)
- Tamoxifen affects the reaction [Quercetin affects the expression of MMP9 mRNA] (PMID 32530119)
- [Cisplatin co-treated with Quercetin] results in increased expression of MOS mRNA (PMID 27514524)
- [Quercetin co-treated with Ascorbic Acid] results in decreased expression of MST1 mRNA (PMID 17639512)
- [Quercetin co-treated with Ascorbic Acid] results in decreased expression of MST1L mRNA (PMID 17639512)
- [Quercetin analog co-treated with Gold analog] results in decreased phosphorylation of MTOR protein (PMID 27470402)
- [Quercetin co-treated with Arachidonic Acid] results in decreased phosphorylation of MTOR protein (PMID 20551291)
- Quercetin inhibits the reaction [VEGFA protein results in increased phosphorylation of MTOR protein] (PMID 23094058)
- Quercetin promotes the reaction [arctigenin results in decreased phosphorylation of MTOR protein] (PMID 25380086)
- SIRT3 protein affects the reaction [Quercetin results in decreased phosphorylation of MTOR protein] (PMID 40009568)
- [Quercetin co-treated with Ascorbic Acid] results in increased expression of MYBL2 mRNA (PMID 17639512)
- Lithium Chloride inhibits the reaction [Quercetin results in decreased expression of MYC protein] (PMID 34219513)
- [Quercetin results in increased activity of SIRT1 protein] which results in decreased expression of MYC protein (PMID 22245592)
- Quercetin inhibits the reaction [nickel chloride results in increased expression of MYD88 mRNA] (PMID 30016632)
- Quercetin inhibits the reaction [nickel chloride results in increased expression of MYD88 protein] (PMID 30016632)
- [Quercetin co-treated with Ascorbic Acid] results in decreased expression of MYO1A mRNA (PMID 17639512)
- [bisphenol A co-treated with Quercetin metabolite] results in increased expression of MYOD1 mRNA (PMID 36982678)
- [bisphenol A co-treated with Quercetin] results in increased expression of MYOD1 mRNA (PMID 36982678)
- Quercetin inhibits the reaction [chromium hexavalent ion results in increased expression of NCF1 protein] (PMID 27344173)
- Quercetin inhibits the reaction [o,p'-DDT results in increased expression of NCF1 mRNA] (PMID 35122929)
- Quercetin inhibits the reaction [S100B protein results in increased expression of NCF1 protein] (PMID 17103373)
- Quercetin inhibits the reaction [o,p'-DDT results in increased expression of NCF2 mRNA] (PMID 35122929)
- Quercetin inhibits the reaction [o,p'-DDT results in increased expression of NCF4 mRNA] (PMID 35122929)
- Quercetin inhibits the reaction [Sodium Chloride results in increased expression of NFAT5 mRNA] (PMID 26800359)
- [Cisplatin co-treated with Quercetin] results in increased expression of NFATC4 mRNA (PMID 27514524)
- Quercetin inhibits the reaction [Aclarubicin results in increased expression of NFE2 mRNA] (PMID 10656287)
- Quercetin inhibits the reaction [Butyric Acid results in increased expression of NFE2 mRNA] (PMID 10656287)
- 2-(2-amino-3-methoxyphenyl)-4H-1-benzopyran-4-one inhibits the reaction [Quercetin affects the localization of NFE2L2 protein] (PMID 17433488)
- 2-(2-amino-3-methoxyphenyl)-4H-1-benzopyran-4-one promotes the reaction [SB 203580 inhibits the reaction [Quercetin affects the localization of NFE2L2 protein]] (PMID 17433488)
- Cycloheximide inhibits the reaction [Quercetin results in increased expression of NFE2L2 protein] (PMID 25896339)
- Cycloheximide inhibits the reaction [SB 203580 affects the reaction [Quercetin affects the localization of NFE2L2 protein]] (PMID 22197970)
- Cycloheximide inhibits the reaction [[SB 203580 co-treated with Quercetin] results in increased expression of NFE2L2 protein] (PMID 22197970)
- [kaempferol co-treated with Quercetin] results in increased expression of NFE2L2 mRNA (PMID 25111660)
- NFE2L2 protein affects the susceptibility to Quercetin (PMID 19576171)
- NFE2L2 protein inhibits the reaction [Quercetin results in increased cleavage of PARP1 protein] (PMID 25896339)
- NFE2L2 protein results in decreased susceptibility to Quercetin (PMID 25896339)
- [Paraquat co-treated with Quercetin] results in increased expression of NFE2L2 mRNA (PMID 22996356)
- [Paraquat co-treated with Quercetin] results in increased localization of NFE2L2 protein (PMID 22996356)
- Quercetin affects the localization of and results in increased activity of NFE2L2 protein (PMID 27454768)
- Quercetin inhibits the reaction [Benzo(a)pyrene results in increased expression of NFE2L2 mRNA] (PMID 21256954)
- Quercetin inhibits the reaction [tert-Butylhydroperoxide results in decreased expression of NFE2L2 protein] (PMID 27050144)
- Quercetin results in decreased ubiquitination of and results in decreased degradation of and results in increased stability of and results in increased expression of NFE2L2 protein (PMID 17462537)
- SB 203580 affects the reaction [Quercetin affects the localization of NFE2L2 protein] (PMID 22197970)
- [SB 203580 co-treated with Cycloheximide] inhibits the reaction [Quercetin results in decreased expression of NFE2L2 protein] (PMID 22197970)
- [SB 203580 co-treated with Quercetin] results in increased expression of NFE2L2 protein (PMID 22197970)
- SB 203580 inhibits the reaction [Quercetin affects the localization of and results in increased activity of NFE2L2 protein] (PMID 27454768)
- SB 203580 inhibits the reaction [Quercetin affects the localization of NFE2L2 protein] (PMID 17433488)
- SB 203580 inhibits the reaction [Quercetin results in decreased expression of NFE2L2 protein] (PMID 22197970)
- SB 203580 promotes the reaction [2-(2-amino-3-methoxyphenyl)-4H-1-benzopyran-4-one inhibits the reaction [Quercetin affects the localization of NFE2L2 protein]] (PMID 17433488)
- [bisphenol A co-treated with Quercetin metabolite] results in decreased expression of NFKB1 mRNA (PMID 36982678)
- [pterostilbene co-treated with Quercetin] results in decreased activity of [NFKB1 protein binds to RELA protein] (PMID 18852136)
- Quercetin inhibits the reaction [NFKB1 protein binds to PTGS2 promoter] (PMID 21857970)
- [pterostilbene co-treated with Quercetin] results in decreased degradation of NFKBIA protein (PMID 18852136)
- [pterostilbene co-treated with Quercetin] results in decreased phosphorylation of NFKBIA protein (PMID 18852136)
- Quercetin inhibits the reaction [15-hydroxy-5,8,11,13-eicosatetraenoic acid results in increased phosphorylation of and results in increased degradation of NFKBIA protein] (PMID 23355332)
- Quercetin inhibits the reaction [Glucose results in increased degradation of and results in decreased expression of NFKBIA protein] (PMID 19557821)
- Quercetin inhibits the reaction [nickel chloride results in increased phosphorylation of NFKBIA protein] (PMID 30016632)
- Quercetin inhibits the reaction [[Tetradecanoylphorbol Acetate co-treated with Calcimycin] results in increased degradation of NFKBIA protein] (PMID 17588137)
- Quercetin inhibits the reaction [Tetradecanoylphorbol Acetate results in increased degradation of NFKBIA protein] (PMID 20438634)
- Quercetin inhibits the reaction [TNF protein results in increased phosphorylation of and results in increased degradation of NFKBIA protein] (PMID 22452660)
- SIRT3 protein affects the reaction [Quercetin results in increased phosphorylation of NFKBIA protein] (PMID 40009568)
- [Quercetin co-treated with arctigenin] results in increased expression of NKX3-1 protein (PMID 25380086)
- Quercetin inhibits the reaction [Glucose results in increased expression of NLRP3 protein] (PMID 23647015)
- Quercetin inhibits the reaction [Lipopolysaccharides results in increased expression of NLRP3 protein] (PMID 34791735)
- Quercetin promotes the reaction [Acetylcysteine inhibits the reaction [Lipopolysaccharides results in increased expression of NLRP3 protein]] (PMID 34791735)
- Quercetin inhibits the reaction [Hydrogen Peroxide results in increased expression of NOS2 mRNA] (PMID 20361964)
- Quercetin inhibits the reaction [[Methionine deficiency co-treated with Choline deficiency] results in increased expression of NOS2 mRNA] (PMID 25712622)
- Quercetin inhibits the reaction [Hydrogen Peroxide results in decreased expression of NOS3 protein] (PMID 22902249)
- Quercetin inhibits the reaction [Lipids results in decreased expression of NOS3] (PMID 16891912)
- [2-(2-(3,5-difluorophenyl)-acetylamino)-N-(1-methyl-2-oxo-5-phenyl-2,3-dihydro-1H-benzo(e)(1,4)diazepin-3-yl)propionamide co-treated with Quercetin] results in decreased expression of and results in decreased cleavage of NOTCH1 protein (PMID 21498710)
- [Quercetin co-treated with 2-(2-(3,5-difluorophenyl)-acetylamino)-N-(1-methyl-2-oxo-5-phenyl-2,3-dihydro-1H-benzo(e)(1,4)diazepin-3-yl)propionamide] results in decreased cleavage of NOTCH1 protein (PMID 21498710)
- Quercetin inhibits the reaction [Hydrogen Peroxide results in increased cleavage of NOTCH1 protein] (PMID 25108166)
- Quercetin results in decreased expression of and affects the cleavage of NOTCH1 protein (PMID 21498710)
- Quercetin results in decreased expression of and results in decreased cleavage of NOTCH1 protein (PMID 20032413)
- Quercetin inhibits the reaction [o,p'-DDT results in increased expression of NOX1 mRNA] (PMID 35122929)
- [pterostilbene co-treated with Quercetin] results in increased expression of NQO1 protein (PMID 25111660)
- [Quercetin co-treated with kaempferol] results in increased expression of NQO1 protein (PMID 25111660)
- Quercetin inhibits the reaction [Quercetin results in increased expression of NQO1 mRNA] (PMID 21256954)
- Quercetin results in increased expression of and results in increased activity of NQO1 protein (PMID 11275421, 20933534)
- SB 203580 inhibits the reaction [Quercetin results in increased expression of NQO1 mRNA] (PMID 27454768)
- Quercetin inhibits the reaction [NQO2 protein results in increased reduction of estradiol-3,4-quinone] (PMID 18996184)
- Quercetin inhibits the reaction [[Methionine deficiency co-treated with Choline deficiency] results in increased expression of NR0B2 mRNA] (PMID 25712622)
- Quercetin inhibits the reaction [Glucose results in increased expression of NR1H3 protein] (PMID 23647015)
- Quercetin binds to and results in increased activity of NR1I2 protein (PMID 26238175)
- Quercetin inhibits the reaction [Hydrogen Peroxide results in decreased expression of OCLN protein] (PMID 20445016)
- Quercetin inhibits the reaction [Indomethacin results in decreased expression of OCLN mRNA] (PMID 23668856)
- Quercetin promotes the reaction [Hydrogen Peroxide results in increased expression of OGG1 mRNA] (PMID 19651184)
- [Quercetin co-treated with Ascorbic Acid] results in increased expression of OLR1 mRNA (PMID 17639512)
- Quercetin inhibits the reaction [Lipids results in increased expression of OLR1] (PMID 16891912)
- 2-(2-amino-3-methoxyphenyl)-4H-1-benzopyran-4-one inhibits the reaction [Quercetin results in increased cleavage of PARP1 protein] (PMID 14688022, 21165570)
- benzyloxycarbonyl-valyl-alanyl-aspartic acid analog inhibits the reaction [Quercetin promotes the reaction [TNFSF10 protein results in increased cleavage of PARP1 protein]] (PMID 20096292)
- benzyloxycarbonyl-valyl-alanyl-aspartic acid analog inhibits the reaction [Quercetin results in increased cleavage of PARP1 protein] (PMID 14688022)
- benzyloxycarbonyl-valyl-alanyl-aspartyl-fluoromethane inhibits the reaction [Quercetin results in increased cleavage of PARP1 protein] (PMID 28251795)
- Fulvestrant inhibits the reaction [Quercetin results in increased cleavage of PARP1 protein] (PMID 21732360)
- pyrazolanthrone inhibits the reaction [Quercetin results in increased cleavage of PARP1 protein] (PMID 21165570)
- [Quercetin co-treated with hyperoside] results in increased cleavage of PARP1 protein (PMID 24173369, 25354548)
- Quercetin inhibits the reaction [5-methylselenylmethyl-2'-deoxyuridine results in increased cleavage of PARP1 protein] (PMID 22002103)
- Quercetin inhibits the reaction [5-phenylselenylmethyl-2'-deoxyuridine results in increased cleavage of PARP1 protein] (PMID 22002103)
- Quercetin inhibits the reaction [tert-Butylhydroperoxide results in increased cleavage of PARP1 protein] (PMID 27050144)
- Quercetin promotes the reaction [manumycin results in increased cleavage of PARP1 protein] (PMID 14625852)
- Quercetin promotes the reaction [TNFSF10 protein results in increased cleavage of PARP1 protein] (PMID 17548900, 17876056, 18377872)
- [Resveratrol co-treated with Quercetin] results in increased cleavage of PARP1 protein (PMID 23530649)
- [TNFSF10 protein co-treated with Quercetin] results in increased cleavage of PARP1 protein (PMID 24612139)
- U 0126 inhibits the reaction [Quercetin results in increased cleavage of PARP1 protein] (PMID 14688022)
- [Dihydrotestosterone co-treated with Curcumin co-treated with Quercetin] results in increased expression of PCNA protein (PMID 27132804)
- [Quercetin co-treated with hyperoside] results in increased expression of PDCD4 mRNA (PMID 25354548)
- [Quercetin co-treated with hyperoside] results in increased expression of PDCD4 protein (PMID 25354548)
- Quercetin inhibits the reaction [chromium hexavalent ion results in decreased expression of PDCD4] (PMID 28881718)
- Quercetin inhibits the reaction [chromium hexavalent ion results in decreased expression of PDCD4 protein] (PMID 27344173)
- Quercetin inhibits the reaction [[PDGFB protein binds to PDGFB protein] which results in increased chemical synthesis of Inositol Phosphates] (PMID 9581680)
- Quercetin results in decreased susceptibility to [PDGFB protein binds to PDGFB protein] (PMID 9581680)
- Quercetin inhibits the reaction [S100B protein results in increased expression of PECAM1 mRNA] (PMID 17103373)
- Quercetin inhibits the reaction [Estradiol results in increased expression of PGR protein] (PMID 10376965)
- [Quercetin co-treated with Ascorbic Acid] results in increased expression of PHLDA1 mRNA (PMID 17639512)
- [Quercetin co-treated with Ascorbic Acid] results in increased expression of PHLDA2 mRNA (PMID 17639512)
- [Quercetin co-treated with Ascorbic Acid] results in increased expression of PLAAT3 mRNA (PMID 17639512)
- 4-(4-fluorophenyl)-2-(4-hydroxyphenyl)-5-(4-pyridyl)imidazole inhibits the reaction [Quercetin promotes the reaction [SP1 protein binds to PLAT promoter]] (PMID 18419748)
- 4-(4-fluorophenyl)-2-(4-hydroxyphenyl)-5-(4-pyridyl)imidazole inhibits the reaction [Quercetin results in increased expression of PLAT mRNA] (PMID 18419748)
- 4-(4-fluorophenyl)-2-(4-hydroxyphenyl)-5-(4-pyridyl)imidazole inhibits the reaction [Quercetin results in increased secretion of PLAT protein] (PMID 18419748)
- Dactinomycin inhibits the reaction [Quercetin results in increased expression of PLAT mRNA] (PMID 11236827)
- Quercetin promotes the reaction [SP1 protein binds to PLAT promoter] (PMID 18419748)
- Dactinomycin inhibits the reaction [Quercetin results in increased expression of PLAU mRNA] (PMID 11236827)
- Quercetin inhibits the reaction [PLAUR protein results in increased expression of TCF7 protein] (PMID 22511755)
- [Quercetin co-treated with dinitrophenyl-human serum albumin conjugate] results in decreased phosphorylation of PLCG1 protein (PMID 31672514)
- Quercetin inhibits the reaction [Tetradecanoylphorbol Acetate results in increased phosphorylation of PLEK protein] (PMID 8928743)
- [Quercetin co-treated with Ascorbic Acid] results in increased expression of PLK1 mRNA (PMID 17639512)
- 7-ketocholesterol inhibits the reaction [Quercetin results in increased expression of PON1 mRNA] (PMID 15169886)
- Quercetin promotes the reaction [SREBF2 protein binds to PON1 promoter] (PMID 20728021)
- Quercetin inhibits the reaction [Glucose results in decreased expression of PPARA protein] (PMID 23647015)
- Quercetin inhibits the reaction [GW 7647 results in increased activity of PPARA protein] (PMID 18393431)
- Quercetin inhibits the reaction [[Methionine deficiency co-treated with Choline deficiency] results in decreased expression of PPARA mRNA] (PMID 25712622)
- Quercetin inhibits the reaction [(4-(((2-(3-fluoro-4-(trifluoromethyl)phenyl)-4-methyl-1,3-thiazol-5-yl)methyl)sulfanyl)-2-methylphenoxy)acetic acid results in increased activity of PPARD protein] (PMID 18393431)
- Quercetin inhibits the reaction [ciglitazone results in increased activity of PPARG protein] (PMID 18393431)
- Quercetin promotes the reaction [Rosiglitazone results in increased expression of PPARG protein] (PMID 25765892)
- Tamoxifen inhibits the reaction [Quercetin results in increased expression of PPARGC1A mRNA] (PMID 32530119)
- Tamoxifen inhibits the reaction [Quercetin results in increased expression of PPARGC1B mRNA] (PMID 32530119)
- Quercetin inhibits the reaction [zearalenol results in increased expression of PPP1R15A protein] (PMID 26584763)
- Quercetin results in decreased activity of [PPP3CA protein binds to PPP3R1 protein] (PMID 19880376)
- [Quercetin co-treated with Paraquat] results in increased expression of PRDX1 mRNA (PMID 22996356)
- Quercetin inhibits the reaction [Benzo(a)pyrene results in increased expression of PRDX1 protein] (PMID 17292933)
- [Quercetin co-treated with Paraquat] results in increased expression of PRDX2 mRNA (PMID 22996356)
- Quercetin inhibits the reaction [Benzo(a)pyrene results in decreased expression of PRDX2 protein] (PMID 17292933)
- [Quercetin co-treated with Paraquat] results in increased expression of PRDX3 mRNA (PMID 22996356)
- [Quercetin co-treated with Paraquat] results in increased expression of PRDX5 mRNA (PMID 22996356)
- Acetylcysteine inhibits the reaction [Quercetin results in increased phosphorylation of and results in increased activity of PRKAA1 protein] (PMID 19293639)
- Acetylcysteine inhibits the reaction [Quercetin results in increased phosphorylation of PRKAA1 protein] (PMID 20083342, 24535669)
- AICA ribonucleotide promotes the reaction [Quercetin results in increased phosphorylation of and results in increased activity of PRKAA1 protein] (PMID 19293639)
- Celecoxib promotes the reaction [Quercetin results in increased phosphorylation of and results in increased activity of PRKAA1 protein] (PMID 19293639)
- dorsomorphin inhibits the reaction [Quercetin results in increased phosphorylation of and results in increased activity of PRKAA1 protein] (PMID 19293639)
- [pifithrin co-treated with Quercetin] results in increased phosphorylation of PRKAA1 protein (PMID 24535669)
- Quercetin promotes the reaction [AICA ribonucleotide results in increased phosphorylation of and results in increased activity of PRKAA1 protein] (PMID 19293639)
- Quercetin results in increased phosphorylation of and results in increased activity of PRKAA1 protein (PMID 19293639)
- [SB 203580 co-treated with Quercetin] results in increased phosphorylation of PRKAA1 protein (PMID 24535669)
- Quercetin inhibits the reaction [Histamine results in increased phosphorylation of and affects the localization of PRKCD protein] (PMID 23333628)
- Quercetin inhibits the reaction [Oxygen deficiency results in increased activity of and results in increased localization of PRKCD protein] (PMID 11424089)
- Quercetin inhibits the reaction [Tetradecanoylphorbol Acetate affects the localization of PRKCD protein] (PMID 18628248)
- Quercetin inhibits the reaction [Tetradecanoylphorbol Acetate results in increased phosphorylation of and affects the localization of PRKCD protein] (PMID 23333628)
- Quercetin results in decreased activity of and results in decreased phosphorylation of PRKCD protein (PMID 19297429)
- SHH protein inhibits the reaction [Quercetin results in increased expression of PTCH1 protein] (PMID 33070227)
- Fulvestrant inhibits the reaction [Quercetin results in increased expression of PTEN protein] (PMID 21732360)
- Quercetin analog inhibits the reaction [24-hydroxycholesterol results in increased expression of PTGES mRNA] (PMID 24802026)
- Quercetin analog inhibits the reaction [27-hydroxycholesterol results in increased expression of PTGES mRNA] (PMID 24802026)
- Quercetin analog inhibits the reaction [cholest-5-en-3 beta,7 alpha-diol results in increased expression of PTGES mRNA] (PMID 24802026)
- Quercetin inhibits the reaction [24-hydroxycholesterol results in increased expression of PTGES mRNA] (PMID 24802026)
- Quercetin inhibits the reaction [27-hydroxycholesterol results in increased expression of PTGES mRNA] (PMID 24802026)
- [Quercetin co-treated with Paraquat] results in increased expression of PTGS1 mRNA (PMID 22996356)
- Celecoxib promotes the reaction [Quercetin results in decreased expression of PTGS2 protein] (PMID 19293639)
- [dorsomorphin co-treated with Quercetin] results in decreased expression of PTGS2 protein (PMID 24705122)
- dorsomorphin inhibits the reaction [Quercetin results in decreased expression of PTGS2 protein] (PMID 19293639)
- [Quercetin co-treated with lipopolysaccharide, E coli O55-B5] results in decreased expression of PTGS2 mRNA (PMID 21756928)
- Quercetin inhibits the reaction [Doxorubicin results in increased expression of PTGS2 mRNA] (PMID 25687049)
- Quercetin inhibits the reaction [Glucose results in increased expression of PTGS2 mRNA] (PMID 19557821)
- Quercetin inhibits the reaction [Glucose results in increased expression of PTGS2 protein] (PMID 19557821)
- Quercetin inhibits the reaction [Hydrogen Peroxide results in increased activity of PTGS2 protein] (PMID 20361964)
- Quercetin inhibits the reaction [Hydrogen Peroxide results in increased expression of PTGS2 mRNA] (PMID 20361964)
- Quercetin inhibits the reaction [Plant Oils results in increased expression of PTGS2 mRNA] (PMID 12672646)
- Quercetin inhibits the reaction [Plant Oils results in increased expression of PTGS2 protein] (PMID 12672646)
- Quercetin inhibits the reaction [RELA protein binds to PTGS2 promoter] (PMID 21857970)
- Quercetin inhibits the reaction [S100B protein results in increased expression of PTGS2 mRNA] (PMID 17103373)
- Quercetin inhibits the reaction [Tetradecanoylphorbol Acetate results in increased expression of PTGS2 mRNA] (PMID 22595400, 24836925)
- Quercetin inhibits the reaction [Tetradecanoylphorbol Acetate results in increased expression of PTGS2 protein] (PMID 19804834)
- Quercetin inhibits the reaction [[Tetradecanoylphorbol Acetate results in increased expression of PTGS2 protein] which results in decreased chemical synthesis of Dinoprostone] (PMID 22595400)
- Quercetin inhibits the reaction [TGFA protein results in increased expression of PTGS2 mRNA] (PMID 10783318)
- Quercetin inhibits the reaction [TNF protein results in increased expression of PTGS2 protein] (PMID 22452660)
- Quercetin inhibits the reaction [VEGFA protein alternative form results in increased expression of PTGS2 mRNA] (PMID 21857970)
- Quercetin inhibits the reaction [VEGFA protein alternative form results in increased expression of PTGS2 protein] (PMID 21857970)
- Quercetin promotes the reaction [Lipopolysaccharides results in increased expression of PTGS2 mRNA] (PMID 21371465)
- Quercetin promotes the reaction [Tetradecanoylphorbol Acetate results in increased expression of PTGS2 protein] (PMID 16552572)
- [Quercetin co-treated with Paraquat] results in increased expression of PXDNL mRNA (PMID 22996356)
- Quercetin inhibits the reaction [Glucose results in increased expression of PYCARD protein] (PMID 23647015)
- Quercetin inhibits the reaction [Lipopolysaccharides results in increased expression of PYCARD protein] (PMID 34791735)
- Quercetin promotes the reaction [Acetylcysteine inhibits the reaction [Lipopolysaccharides results in increased expression of PYCARD protein]] (PMID 34791735)
- [Quercetin co-treated with Ascorbic Acid] results in increased expression of RAB3B mRNA (PMID 17639512)
- [Quercetin co-treated with Ascorbic Acid] results in increased expression of RAD54B mRNA (PMID 17639512)
- Quercetin inhibits the reaction [TGFA protein results in increased phosphorylation of RAF1 protein] (PMID 12888923)
- [Butyric Acid co-treated with Quercetin] results in decreased phosphorylation of RB1 protein (PMID 25070040)
- [pterostilbene co-treated with Quercetin] affects the localization of RELA protein (PMID 18852136)
- [Quercetin co-treated with dinitrophenyl-human serum albumin conjugate] results in decreased expression of RELA protein (PMID 31672514)
- Quercetin inhibits the reaction [Glucose affects the localization of RELA protein] (PMID 19557821)
- Quercetin inhibits the reaction [lipopolysaccharide, E coli O55-B5 results in increased phosphorylation of RELA protein] (PMID 21756928)
- Quercetin inhibits the reaction [nickel chloride affects the localization of RELA protein] (PMID 30016632)
- Quercetin inhibits the reaction [Palmitates results in increased phosphorylation of RELA protein] (PMID 23504962)
- Quercetin inhibits the reaction [[Tetradecanoylphorbol Acetate co-treated with Calcimycin] affects the localization of and results in increased activity of RELA protein] (PMID 18958421)
- Quercetin inhibits the reaction [[Tetradecanoylphorbol Acetate co-treated with Calcimycin] affects the localization of RELA protein] (PMID 17588137)
- Quercetin inhibits the reaction [Tetradecanoylphorbol Acetate results in increased localization of and results in increased activity of RELA protein] (PMID 22595400)
- Quercetin inhibits the reaction [Tetradecanoylphorbol Acetate results in increased phosphorylation of RELA protein] (PMID 20438634)
- Quercetin inhibits the reaction [TNF protein affects the localization of RELA protein] (PMID 15113938)
- Quercetin inhibits the reaction [TNF protein results in increased activity of RELA protein] (PMID 16794257)
- Quercetin promotes the reaction [prolinedithiocarbamate results in decreased expression of RELA protein] (PMID 27279714)
- Quercetin promotes the reaction [TLR4 protein affects the expression of RELA protein] (PMID 27279714)
- [Vitamin E co-treated with Quercetin co-treated with kaempferol co-treated with 3,4-dihydroxyphenylethanol] results in increased expression of RPA3 mRNA (PMID 16797527)
- 2-(2-amino-3-methoxyphenyl)-4H-1-benzopyran-4-one inhibits the reaction [Quercetin results in increased phosphorylation of RPS6KA5 protein] (PMID 18377872)
- Arachidonic Acid promotes the reaction [Quercetin results in decreased phosphorylation of RPS6KB1 protein] (PMID 20551291)
- [Quercetin analog co-treated with Gold analog] results in decreased expression of RPS6KB1 protein (PMID 27470402)
- Quercetin inhibits the reaction [VEGFA protein results in increased phosphorylation of RPS6KB1 protein] (PMID 23094058)
- Quercetin inhibits the reaction [Copper promotes the reaction [S100A4 protein binds to S100A4 protein]] (PMID 21924240)
- Quercetin inhibits the reaction [S100B protein results in increased abundance of Reactive Oxygen Species] (PMID 17103373)
- Quercetin inhibits the reaction [S100B protein results in increased expression of TNF mRNA] (PMID 17103373)
- [Quercetin co-treated with Ascorbic Acid] results in decreased expression of S100G mRNA (PMID 17639512)
- Quercetin inhibits the reaction [Lipopolysaccharides results in increased expression of SELE mRNA] (PMID 27454768)
- Quercetin inhibits the reaction [Lipopolysaccharides results in increased expression of SELE protein] (PMID 27454768)
- Quercetin inhibits the reaction [TNF protein results in increased expression of SELE mRNA] (PMID 15113938)
- Quercetin inhibits the reaction [TNF protein results in increased expression of SELE protein] (PMID 15113938, 16987811, 21601209)
- Quercetin inhibits the reaction [lipopolysaccharide, E. coli O26-B6 results in decreased expression of SELL protein] (PMID 16389571)
- Quercetin inhibits the reaction [Adenosine Diphosphate results in increased expression of SELP protein] (PMID 23249183)
- Quercetin inhibits the reaction [Arachidonic Acid results in increased expression of SELP protein] (PMID 23249183)
- pyrazolanthrone inhibits the reaction [Quercetin results in decreased expression of SERPINE1 mRNA] (PMID 17379280)
- U 0126 inhibits the reaction [Quercetin results in decreased expression of SERPINE1 mRNA] (PMID 17379280)
